Pathway figure: RNA-Seq of the Caribbean reef-building coral Orbicella faveolata (Scleractinia-Merulinidae) under bleaching and disease stress expands models of coral innate immunity
Paper: RNA-Seq of the Caribbean reef-building coral Orbicella faveolata (Scleractinia-Merulinidae) under bleaching and disease stress expands models of coral innate immunity. David A. Anderson, et al. PeerJ. 2016;4:e1616. PMC4768675, F6
Candidate Homo sapiens genes, from OCR of the figure and alias matching: EP300, RBPJL, PTCRA, ACE, ADA

Caption: Delta-like ligand (DLL), protein jagged (JAG), disintegrin and metalloproteinase domain-containing protein 17 (ADA), O-fucosylpeptide 3-beta-N-acetylglucosaminyltransferase (FNG), neurogenic locus Notch homolog protein (NOTC), numb-like protein (NMBL), segment polarity protein dishevelled homolog (DVL), E3 ubiquitin-protein ligase DTX1 (DTX), presenilin enhancer protein 2 (PEN), nicastrin (NICA), presenilin-1 (PSN), anterior pharynx defective 1 (APH), E1A/CREB-binding protein (EP300), recombining binding protein suppressor of hairless (RBPJL), SNW domain-containing protein 1 (SNW), C-terminal binding protein (CTBP), hairless (HAIRLESS), nuclear receptor co-repressor 2 (NCOR), histone deacetylase 1 or 2 (HDAC), CBF1 interacting corepressor (CIR), groucho (GROUCHO), hairy and enhancer of split 1 (HES), pre T-cell antigen receptor alpha (PTCRA).
